Regulated entity: PFK
Type: protein family
Organism: Homo sapiens
Identifier: SIGNOR-PF79
Members: PFKM, PFKL, PFKP

Curated causal relations that act on it:
- beta-D-fructofuranose 2,6-bisphosphate (small molecule) up-regulates the activity of PFK (protein family) by binding.
  Evidence (PMID 19454274; Homo sapiens): The PFKFB enzymes synthesize fructose-2,6-bisphosphate (F2,6BP) which allosterically activates 6-phosphofructo-1-kinase (PFK-1), a rate-limiting enzyme and essential control point in the glycolytic pathway. PFK-1 is inhibited by ATP when energy stores are abundant and F2,6BP can override this inhibition and enhance glucose uptake and glycolytic flux
- OGA (Protein O-GlcNAcase) up-regulates the activity of PFK (protein family) by deglycosylation.
  Evidence (PMID 26399441; Homo sapiens): Our previous investigation on O-GlcNAcylation of PFK1 has demonstrated that O-GlcNAcylation inhibits PFK1 enzyme activity In cells, a single set of antagonistic enzymes-O-GlcNAc transferase (OGT) and O-GlcNAc hydrolase are responsible for the addition and removal of GlcNAc moiety, respectively.
- MYC (Myc proto-oncogene protein) increases the expression of PFK (protein family) by transcriptional regulation.
  Evidence (PMID 10823814; Rattus norvegicus): C-Myc directly transactivates genes encoding GLUT1, phosphofructokinase, and enolase and increases glucose uptake in Rat1 fibroblasts. Nuclear run-on studies confirmed that the GLUT1 transcriptional rate is elevated by c-Myc. Our findings suggest that overexpression of the c-Myc oncoprotein deregulates glycolysis through the activation of several components of the glucose metabolic pathway.
- citrate(3-) (small molecule) down-regulates the activity of PFK (protein family) by binding.
  Evidence (PMID 31751601; Homo sapiens): Once in the cytoplasm, citrate is able to inhibit phosphofructokinase 1 (PFK1) [4], the enzyme that is in charge of the "committed" step in glycolysis and converts fructose-6-phosphate to fructose-1, 6-bisphosphate (Fig. 1). In addition, citrate can inhibit PFK2, a bifunctional enzyme that regulates the rates of glycolysis and gluconeogenesis. Thus, a high level of citrate can lead to the reduction of glycolysis by directly inhibiting PFK1 and PFK2 and indirectly inhibiting PK.
- OGT (UDP-N-acetylglucosamine--peptide N-acetylglucosaminyltransferase 110 kDa subunit) down-regulates the activity of PFK (protein family) by glycosylation.
  Evidence (PMID 22923583; Homo sapiens, HEK-293 cell): O-GlcNAcylation was induced at serine 529 of phosphofructokinase 1 (PFK1) in response to hypoxia. Glycosylation inhibited PFK1 activity and redirected glucose flux through the pentose phosphate pathway  O-GlcNAc transferase (OGT) catalyzes the transfer of N-acetylglucosamine from uridine diphospho-N-acetylglucosamine (UDP-GlcNAc) to serine or threonine residues